Signaling pathways of the CD44 intracellular domain (CD44-ICD) under hypoxia
A Narrative Review on CD44’s Role in Glioblastoma Invasion, Proliferation, and Tumor Recurrence. Akihiro Inoue, et al. Cancers (Basel). 2023 Oct;15(19). PMC10572085, F2

Signaling pathways of the CD44 intracellular domain (CD44-ICD) under hypoxia. CD44 is cleaved in two steps. The first cleavage is promoted via proteolysis of the ectodomain by matrix metalloproteinases, among others, followed by a second cleavage of the transmembrane domain by presenilin-dependent γ-secretase, resulting in the release of CD44-ICD. The released CD44-ICD fragments translocate to the nucleus and activate various genes as a co-transcription factor for Runt-related transcription factor 2 (RUNX2). CD44-ICD also binds to cAMP response element-binding protein (CREB) to regulate the gene expression of cyclin D1 and oxidative glycolysis-related genes 3-phosphoinositide-dependent kinase 1 (PDK1) and 6-phosphofructo-2-kinase/fructose-2,6-biphosphatase 4 (PFKFB4). Under hypoxic conditions, CD44-ICD binds to hypoxia-inducible factor (HIF)-2α and activates its expression, resulting in enhanced activation of HIF-2α target genes, including Sox2, NANOG, and OCT4, the genes of which are required for maintaining the stemness of GSCs. *: activated gene.

Candidate Homo sapiens genes, from OCR of the figure and alias matching: CD44, ECD, RUNX2, SOX2, NANOG, CCND1, PDK1, PFKFB4
